Organism: Pseudomonas aeruginosa PAO1
Location: Cytoplasmic
General function: cellular protein metabolic process, translation
Specific function: RNA binding, structural constituent of ribosome

## Gene Ontology
Component: ribosome
Function: RNA binding; structural constituent of ribosome
Process: cellular protein metabolic process; translation

Protein: 30S ribosomal protein S1 (rpsA, PA3162)